putrebactin, avaroferrin biosynthetic gene cluster from Xenorhabdus budapestensis (MIBiG BGC0001870)

Organism: Xenorhabdus budapestensis (NCBI taxon 290110)
Biosynthetic class: other
Locus: NIBS01000001.1, positions 354427-369084. Evidence linking the locus to the compound: Knock-out studies
Annotation: completeness complete, quality questionable.

Compounds
putrebactin: C16H28N4O6, 372.2009 Da; SMILES C1CCN(C(=O)CCC(=O)NCCCCN(C(=O)CCC(=O)NC1)O)O; structure evidence: Mass spectrometry; database ids pubchem:16654915
avaroferrin: C17H30N4O6, 386.2165 Da; SMILES C1CCNC(=O)CCC(=O)N(CCCCNC(=O)CCC(=O)N(CC1)O)O; structure evidence: Mass spectrometry; database ids pubchem:102234583

Genes, in cluster order
Xbud_00361 (PHM29812.1; 603 aa, + strand): desferrioxamine siderophore biosynthesis protein dfoC. predicted role: biosynthetic; domains IucA_IucC
Xbud_00362 (PHM29813.1; 737 aa, + strand): ferric alcaligin siderophore receptor. predicted role: transport
Xbud_00363 (PHM29814.1; 352 aa, + strand): putative lipoprotein. predicted role: transport
Xbud_00364 (PHM29815.1; 336 aa, + strand): hypothetical protein. predicted role: transport
Xbud_00365 (PHM29816.1; 350 aa, + strand): putative ferrichrome ABC transporter permease. predicted role: transport
Xbud_00366 (PHM29817.1; 271 aa, + strand): hypothetical protein. predicted role: transport
Xbud_00367 (PHM29818.1; 255 aa, + strand): putative iron transport-related membrane protein
Xbud_00368 (PHM29819.1; 538 aa, + strand): putative decarboxylase involved in desferrioxamine biosynthesis. predicted role: biosynthetic, additional; domain order Beta_elim_lyase
Xbud_00369 (PHM29820.1; 439 aa, + strand): L-lysine 6-monooxygenase involved in desferrioxamine biosynthesis. predicted role: biosynthetic, additional
Xbud_00370 (PHM29821.1; 801 aa, + strand): desferrioxamine siderophore biosynthesis protein dfoC. predicted role: biosynthetic; domains IucA_IucC

References: PMID 28654175